SREBP-driven mevalonate pathway
Mevalonate metabolism governs cancer immune surveillance. Georg Gruenbacher, et al. Oncoimmunology. 2017;6(10):e1342917. PMC5665080, F1

The SREBP-driven mevalonate pathway. The transcriptional activity of sterol regulatory element-binding proteins (SREBPs) governs expression of mevalonate pathway enzymes. ATP citrate lyase (ACLY, EC 2.3.3.8), which can be inhibited by hydroxycitrate (HC), generates cytosolic acetyl-coenzyme A (acetyl-CoA). 3-hydroxy-3-methylglutaryl CoA (HMG-CoA)-synthase (HMGCS1, EC 2.3.3.10) condenses 3 molcules of acetyl-CoA to form HMG-CoA. HMG-CoA reductase (HMGCR, EC 1.1.1.34), which can be inhibited by statins, in turn generates mevalonate (also known as mevalonic acid) in the first committed step of the pathway. Sequential phosphorylation reactions by mevalonate kinase (MVK, EC 2.7.1.36), which is mutated in MVK deficiency, and phosphomevalonate kinase (PMVK, EC 2.7.4.2), respectively, followed by a decarboxylation step catalyzed by mevalonate diphosphate decarboxylase (MVD, EC 4.1.1.33) produce isopentenyl diphosphate (IPP). Farnesyl diphosphate (FPP) synthase (FDPS, EC 2.5.1.10), which is the target of nitrogen-containing bisphosphonates (N-BPs) condenses IPP (C5) and its isomer dimethylallyl diphosphate (DMAPP, C5) to form geranyl diphosphate (GPP, C10) and subsequently GPP with another IPP unit to generate FPP (C15). FPP is the common precursor for cholesterol and steroids in the sterol branch as well as for products of the nonsterol branch including geranylgeranyl diphosphate (GPPP, C20), dolichol, heme A and ubiquinone (coenzyme Q). GGPP is formed by GGPP synthase (GGPS, EC 2.5.1.29) through condensation of FPP with yet another IPP unit. In protein prenylation, FPP and GGPP, serve as prenyl group donors in posttranslational modifications of multiple Ras protein family members and G protein-coupled receptors. Farnesylation (using FPP) or geranylgeranylation (using GGPP) are required for membrane attachment and function of these proteins. Prenylated proteins constitute approximately 0.5% to 2% of proteins in mammalian cells. Prenyldiphosphate synthase-1 (PDSS1, EC 2.5.1.91) catalyzes the elongation of GPP or FPP with several IPP moieties to form the polyisoprenoid chain of ubiquinone (coenzyme Q). ACAT1 catalyzes cholesterol esterification for storage purposes.

Automatic matches of the figure's words to Homo sapiens gene names (unchecked): ACLY, HMGCS1, HMGCR, MVK, PMVK, MVD, KLHL27, FDPS, ACAT1, PDSS1
